Ccdc50: innate immunity interactions
Curated in InnateDB. Organism: Mus musculus.

- Ccdc50 interacts with Cebpd (physical association; Ccdc50 dna). chromatin immunoprecipitation array, macrophage, bone marrow, PMID 19270711
- Stat4 interacts with Ccdc50 (transcriptional regulation; Ccdc50 dna). chromatin immunoprecipitation array, CD4-positive helper T cell, PMID 19710469